Phosphatidylcholine biosynthesis in Bos taurus (Bovine)

Class: Phospholipid metabolism

Member: Phosphatidylethanolamine N-methyltransferase, gene PEMT, UniProt Q7YRH6, EC 2.1.1.17, 2.1.1.71
  a 1,2-diacyl-sn-glycero-3-phospho-N-methylethanolamine + S-adenosyl-L-methionine = a 1,2-diacyl-sn-glycero-3-phospho-N,N-dimethylethanolamine + S-adenosyl-L-homocysteine + H(+) [RHEA:32735]
  a 1,2-diacyl-sn-glycero-3-phospho-N,N-dimethylethanolamine + S-adenosyl-L-methionine = a 1,2-diacyl-sn-glycero-3-phosphocholine + S-adenosyl-L-homocysteine + H(+) [RHEA:32739]
  a 1,2-diacyl-sn-glycero-3-phosphoethanolamine + S-adenosyl-L-methionine = a 1,2-diacyl-sn-glycero-3-phospho-N-methylethanolamine + S-adenosyl-L-homocysteine + H(+) [RHEA:11164]
  1,2-di-(9Z-octadecenoyl)-sn-glycero-3-phospho-N-methylethanolamine + S-adenosyl-L-methionine => 1,2-di-(9Z-octadecenoyl)-sn-glycero-3-phospho-N,N-dimethylethanolamine + S-adenosyl-L-homocysteine + H(+) [RHEA:46112]
  1,2-di-(9Z-octadecenoyl)-sn-glycero-3-phosphoethanolamine + S-adenosyl-L-methionine => 1,2-di-(9Z-octadecenoyl)-sn-glycero-3-phospho-N-methylethanolamine + S-adenosyl-L-homocysteine + H(+) [RHEA:70619]
  1,2-di-(9Z-octadecenoyl)-sn-glycero-3-phospho-N,N-dimethylethanolamine + S-adenosyl-L-methionine => 1,2-di-(9Z-octadecenoyl)-sn-glycero-3-phosphocholine + S-adenosyl-L-homocysteine + H(+) [RHEA:70623]
  1,2-di-(9Z,12Z-octadecadienoyl)-sn-glycero-3-phosphoethanolamine + S-adenosyl-L-methionine => 1,2-di-(9Z,12Z-octadecadienoyl)-sn-glycero-3-phospho-N-methylethanolamine + S-adenosyl-L-homocysteine + H(+) [RHEA:70739]
  1,2-di-(9Z,12Z-octadecadienoyl)-sn-glycero-3-phospho-N-methylethanolamine + S-adenosyl-L-methionine => 1,2-di-(9Z,12Z-octadecadienoyl)-sn-glycero-3-phospho-N,N-dimethylethanolamine + S-adenosyl-L-homocysteine + H(+) [RHEA:70743]
  1,2-di-(9Z,12Z-octadecadienoyl)-sn-glycero-3-phospho-N,N-dimethylethanolamine + S-adenosyl-L-methionine => 1,2-di-(9Z,12Z-octadecadienoyl)-sn-glycero-3-phosphocholine + S-adenosyl-L-homocysteine + H(+) [RHEA:70747]
  1,2-di-(9Z,12Z,15Z-octadecatrienoyl)-sn-glycero-3-phosphoethanolamine + S-adenosyl-L-methionine => 1,2-di-(9Z,12Z,15Z-octadecatrienoyl)-sn-glycero-3-phospho-N-methylethanolamine + S-adenosyl-L-homocysteine + H(+) [RHEA:70751]
  1,2-di-(9Z,12Z,15Z-octadecatrienoyl)-sn-glycero-3-phospho-N-methylethanolamine + S-adenosyl-L-methionine => 1,2-di-(9Z,12Z,15Z-octadecatrienoyl)-sn-glycero-3-phospho-N,N-dimethylethanolamine + S-adenosyl-L-homocysteine + H(+) [RHEA:70755]
  1,2-di-(9Z,12Z,15Z-octadecatrienoyl)-sn-glycero-3-phospho-N,N-dimethylethanolamine + S-adenosyl-L-methionine => 1,2-di-(9Z,12Z,15Z-octadecatrienoyl)-sn-glycero-3-phosphocholine + S-adenosyl-L-homocysteine + H(+) [RHEA:70759]
  1-hexadecanoyl-2-(4Z,7Z,10Z,13Z,16Z,19Z-docosahexaenoyl)-sn-glycero-3-phosphoethanolamine + S-adenosyl-L-methionine => 1-hexadecanoyl-2-(4Z,7Z,10Z,13Z,16Z,19Z-docosahexaenoyl)-sn-glycero-3-phospho-N-methylethanolamine + S-adenosyl-L-homocysteine + H(+) [RHEA:70763]
  1-hexadecanoyl-2-(4Z,7Z,10Z,13Z,16Z,19Z-docosahexaenoyl)-sn-glycero-3-phospho-N-methylethanolamine + S-adenosyl-L-methionine => 1-hexadecanoyl-2-(4Z,7Z,10Z,13Z,16Z,19Z-docosahexaenoyl)-sn-glycero-3-phospho-N,N-dimethylethanolamine + S-adenosyl-L-homocysteine + H(+) [RHEA:70767]
  1-hexadecanoyl-2-(4Z,7Z,10Z,13Z,16Z,19Z-docosahexaenoyl)-sn-glycero-3-phospho-N,N-dimethylethanolamine + S-adenosyl-L-methionine => 1-hexadecanoyl-2-(4Z,7Z,10Z,13Z,16Z,19Z-docosahexaenoyl)-sn-glycero-3-phosphocholine + S-adenosyl-L-homocysteine + H(+) [RHEA:70771]
  Regulation: The first methylation is rate-limiting.
  Location: Endoplasmic reticulum membrane; Multi-pass membrane protein. Mitochondrion membrane; Multi-pass membrane protein
  Function: Catalyzes the three sequential steps of the methylation pathway of phosphatidylcholine biosynthesis, the SAM-dependent methylation of phosphatidylethanolamine (PE) to phosphatidylmonomethylethanolamine (PMME), PMME to phosphatidyldimethylethanolamine (PDME), and PDME to phosphatidylcholine (PC).
  Evidence for the pathway: by sequence model

Sub-pathway: phosphatidylcholine from phosphocholine
Step 2 of 2: Cholinephosphotransferase 1, gene CHPT1, UniProt Q1LZE6, EC 2.7.8.2
  CDP-choline + a 1,2-diacyl-sn-glycerol => a 1,2-diacyl-sn-glycero-3-phosphocholine + CMP + H(+) [RHEA:32939]
  1-octadecanoyl-2-(5Z,8Z,11Z,14Z-eicosatetraenoyl)-sn-glycerol + CDP-choline => 1-octadecanoyl-2-(5Z,8Z,11Z,14Z-eicosatetraenoyl)-sn-glycero-3-phosphocholine + CMP + H(+) [RHEA:54344]
  1-hexadecanoyl-2-(9Z-octadecenoyl)-sn-glycerol + CDP-choline => 1-hexadecanoyl-2-(9Z-octadecenoyl)-sn-glycero-3-phosphocholine + CMP + H(+) [RHEA:54244]
  1-hexadecanoyl-2-(4Z,7Z,10Z,13Z,16Z,19Z-docosahexaenoyl)-sn-glycerol + CDP-choline => 1-hexadecanoyl-2-(4Z,7Z,10Z,13Z,16Z,19Z-docosahexaenoyl)-sn-glycero-3-phosphocholine + CMP + H(+) [RHEA:54332]
  1,2-dioctanoyl-sn-glycerol + CDP-choline => 1,2-dioctanoyl-sn-glycero-3-phosphocholine + CMP + H(+) [RHEA:54232]
  Cofactors: Mg(2+), Mn(2+)
  Location: Golgi apparatus membrane; Multi-pass membrane protein
  Evidence for the pathway: by similarity
